Compound: 4,4'-Dihydroxy-alpha-methylstilbene
KEGG compound C13632

Properties:
  Formula: C15H14O2
  Exact mass: 226.0994
  Mol weight: 226.27

Reactions:
  1,2-Bis(4-hydroxyphenyl)-2-propanol <=> 4,4'-Dihydroxy-alpha-methylstilbene + H2O (R06885, EC 4.2.1.-)
  4,4'-Dihydroxy-alpha-methylstilbene + Oxygen <=> 4-Hydroxybenzaldehyde + 4'-Hydroxyacetophenone (R06886, EC 1.3.-.-)

Pathways:
  Bisphenol degradation (map00363)
  Metabolic pathways (map01100)
  Microbial metabolism in diverse environments (map01120)

Classification:
  Lipids > PK  Polyketides > PK13 Aromatic polyketides > PK1309 Diphenyl ethers, biphenyls, dibenzyls and stilbenes

Cross-references:
  CAS: 72108-22-6
  PubChem: 586248
  ChEBI: 36028
  LIPIDMAPS: LMPK13090004
  J-GLOBAL: J1.381.024I J907.565H
